MSGN1 (mesogenin 1)
Homo sapiens, CollecTRI

Content: signed transcription factor to target gene interactions collected from curated and text-mined resources

Targets with no sign in the literature, counted as activated by default (1):
- WNT3A (Wnt family member 3A): ExTRI; PMID 21750544
